Left side:
- glycine betaine (outside): CHEBI:17750; formula C5H11NO2, charge 0; SMILES C[N+](C)(C)CC(=O)[O-]
- (R)-carnitine (inside): CHEBI:16347; formula C7H15NO3, charge 0; SMILES C[N+](C)(C)C[C@H](O)CC(=O)[O-]
Right side:
- glycine betaine (inside): CHEBI:17750; formula C5H11NO2, charge 0; SMILES C[N+](C)(C)CC(=O)[O-]
- (R)-carnitine (outside): CHEBI:16347; formula C7H15NO3, charge 0; SMILES C[N+](C)(C)C[C@H](O)CC(=O)[O-]
Reaction SMILES (left to right): C[N+](C)(C)CC(=O)[O-].C[N+](C)(C)C[C@H](O)CC(=O)[O-]>>C[N+](C)(C)CC(=O)[O-].C[N+](C)(C)C[C@H](O)CC(=O)[O-]
Status: approved, transport across a membrane, chemically balanced.

Enzymes curated in Swiss-Prot (3 proteins, 3 organisms):
- Homo sapiens (Human): SLC22A5, Organic cation/carnitine transporter 2 (O76082; experimental; PMID:10966938)
- Mus musculus (Mouse): Slc22a5, Organic cation/carnitine transporter 2 (Q9Z0E8; by similarity)
- Rattus norvegicus (Rat): Slc22a5, Organic cation/carnitine transporter 2 (O70594; by similarity)

Literature: PMID:10966938

These participants make up RHEA:72119: glycine betaine(out) + (R)-carnitine(in) = glycine betaine(in) + (R)-carnitine(out)
